DUMP biosynthesis in Haloarcula marismortui (strain ATCC 43049 / DSM 3752 / JCM 8966 / VKM B-1809) (Halobacterium marismortui)

Class: Pyrimidine metabolism

Sub-pathway: dUMP from dCTP (dUTP route)
Step 1 of 2: dCTP deaminase, gene dcd (rrnAC1776), UniProt Q5V1D1, EC 3.5.4.13
  dCTP + H2O + H(+) = dUTP + NH4(+) [RHEA:22680]
  Evidence for the pathway: by sequence model
